# Meltf
Organism: Mus musculus
Protein name: Melanotransferrin

Ligands in cell-cell communication lists:
1. Plg (Plasminogen): listed by ConnectomeDB2025; inferred from the human pair; PMID 15936756